Automatic matches of the figure's words to Homo sapiens gene names (unchecked): POR, TCO, LAT, MAK

Caption: Main signaling pathways involved for 12 miRNAs differentially expressed after exercise from EVs purified from rat’s serum. Prediction for regulatory pathways. (A) 12 differentially expressed miRNAs after acute aerobic exercise regulate 8 signaling pathways. (B) MAPK signaling pathway was the pathway with more miRNAs regulating their genes. Genes regulated by one miRNA are highlighted in yellow, and genes regulated by two miRNAs are highlighted in brown. The most regulated genes from MAPK pathway were: platelet derived growth factor receptor beta (PDGFRA), a target for miR-93-5p, 410-3p and 128-3p; MAP kinase-interacting serine/threonine kinase 2 (MKNK2), a target for miR-93-5p and 128-3p; Nuclear factor of activated T-cells 3 (NFATE3), a target for miR-128-3p and 103-3p; transforming growth factor beta receptor 1 (TGFBR1), a target for miR-128-3p and 142-3p; and nemo like kinase (NLK), a target for miR-3068-3p and 410-3p.
Paper: Effects of Acute Aerobic Exercise on Rats Serum Extracellular Vesicles Diameter, Concentration and Small RNAs Content. Getúlio P. Oliveira, et al. Front Physiol. 2018;9:532. PMC5976735, FIGURE 3
Pathway figure: Main signaling pathways involved for 12 miRNAs differentially expressed after exercise from EVs purified from rat’s serum
